Pathway figure: Gut microbiota on opioid addiction
Paper: From bugs to behavior: targeting the gut-brain interface for addiction therapeutics. Yiping Ru, et al. Gut Microbes. 2025 Oct 28;17(1). PMC12931732, F2
Text mining of the figure suggests these Homo sapiens genes: TLR2, STAT1, FOS

Caption: Mechanisms of gut microbiota on opioid addiction. Opioid-related bacteria can activate the TLR2/4 pathway by increasing cytokines such as IL−2, IL−4, and TNF-α, thereby enhancing intestinal barrier permeability. Opioids can increase the abundance of bacteria involved in β-glucuronidase activity, upregulating CPT−11 and exacerbating GI toxicity, further damaging the intestinal barrier function. After entering the circulatory system, the bacterial metabolite LPS activates the TLR2 signaling pathway in the NAc region and reduces opioid withdrawal symptoms by promoting microglial activation. Furthermore, FOS+ neurons in the amygdala regulate opioid withdrawal symptoms via the IFN/STAT1 pathway. Choline-utilizing gut bacteria alleviate opioid addiction symptoms by reducing DNA methylation levels in multiple brain regions
